Pathway figure: Intrinsic and exrtinsic pathways of anoikis
Paper: Anoikis Resistance: An Essential Prerequisite for Tumor Metastasis. Yong-Nyun Kim, et al. Int J Cell Biol. 2012;2012:306879. PMC3296207, F1
Candidate Homo sapiens genes, from OCR of the figure and alias matching: BIK, BAD, BMF, DIABLO, XIAP, FADD
Candidate Mus musculus genes, from OCR of the figure and alias matching: Fasl, Fas, Bik, Bad, Bmf, Diablo, Xiap, Fadd

Caption: Schematic representation of intrinsic and exrtinsic pathways of anoikis. When cells are detached from ECM, normal cells induce anoikis through both intrinsic and exrtinsic pathways. Upon cell detachment, FAS and FasL are upregulated and FLIP is downregulated, leading to activation of Caspase 8, followed by activation of caspase-7 and caspase-3. Loss of cell adhesion also increases and activates proapoptotic Bcl-2 proteins (Bik, Puma, Bad, Noxa, Bmf, Bid, Bim, Bax, and Bak), which inactivate antiapoptotic Bcl-2 proteins (Bcl-2, Bcl-xL, Mcl-1), and thus causing mitochondria membrane permeabilization through Bax/Bak oligomerization. Released cytochrome c from mitochondria activates caspase-9, subsequently caspase-3. Smac/DIABLO is released and inhibits XIAP, an inhibitor of apoptosis, leading to caspase-3 activation. Activaiton of these pathways leads to anoikis. However, increased FLIP expression in cancer cells inhibits extrinsic pathway and oncogene expression such as EGFR and hypoxia downregulate Bmf and Bim, resulting in inhibition of mitochondrial pathway in suspended cells. Accordingly, cancer cells acquire anoikis resistance.
